Ortholog: nicotinamide/nicotinate riboside kinase
KEGG ortholog K10524
Symbol: NRK1_2
EC: 2.7.1.22, 2.7.1.173

[Reactions catalysed]
* ATP + Nicotinamide-beta-riboside <=> ADP + Nicotinamide D-ribonucleotide (R02324)
* Nicotinate D-ribonucleotide + ADP <=> Nicotinate D-ribonucleoside + ATP (R03347)

[Pathways]
* Nicotinate and nicotinamide metabolism (map00760)
* Metabolic pathways (map01100)

[Functional classification]
* Enzymes > 2. Transferases > 2.7  Transferring phosphorus-containing groups > 2.7.1  Phosphotransferases with an alcohol group as acceptor > 2.7.1.22  ribosylnicotinamide kinase
* Enzymes > 2. Transferases > 2.7  Transferring phosphorus-containing groups > 2.7.1  Phosphotransferases with an alcohol group as acceptor > 2.7.1.173  nicotinate riboside kinase

[Genes in model organisms]
* Homo sapiens (human): NMRK2, NMRK1
* Mus musculus (house mouse): Nmrk1, Nmrk2
* Saccharomyces cerevisiae (budding yeast): NRK1
* Rattus norvegicus (rat): Nmrk2, Nmrk1
* Danio rerio (zebrafish): mibp2, nmrk1, mibp
* Schizosaccharomyces pombe (fission yeast): nrk1

[Cross-references]
* COG: COG0572
* GO: 0050262

[References]
* Tempel W et al. Nicotinamide riboside kinase structures reveal new pathways to NAD+. PLoS Biol 5:e263 (2007) doi:10.1371/journal.pbio.0050263
